Automatic matches of the figure's words to Homo sapiens gene names (unchecked): DCN, IGF1R, TIMP3, VEGFA

Caption: Bidirectional regulation of angiogenesis by DCN. DCN can activate TSP-1 and TIMP-3 through Met, while inhibiting the expression of MMP-9 and MMP-2 to suppress angiogenesis; DCN participates in and enhances the degradation of VEGF-A through VEGFR2, thus inhibiting angiogenesis; Overexpression of DCN can upregulate the expression of VEGF-A through the IGF1R-AKT-VEGF signaling pathway to promote vascular formation
Paper: Research progress on the role of decorin in the development of oral mucosal carcinogenesis. YONG RAO, et al. Oncol Res. 2025;33(3). PMC11915041, F4
Pathway figure: Research progress on the role of decorin in the development of oral mucosal carcinogenesis
